hydroquinone (part 4 of 5)
Homo sapiens, Comparative Toxicogenomics Database, MeSH C031927

- hydroquinone affects ATP metabolic process, in Lymphocytes, Cell Line (PMID 28983606)
- [hydroquinone affects ATP metabolic process] which results in increased abundance of Adenosine Triphosphate, in Lymphocytes, Cell Line (PMID 28983606)
- hydroquinone results in decreased ATP metabolic process, in Retinal Pigment Epithelium, Cells, Cultured, Mitochondria (PMID 32334435)
- PARP1 protein affects the reaction [[hydroquinone affects ATP metabolic process] which results in increased abundance of Adenosine Triphosphate], in Lymphocytes, Cell Line (PMID 28983606)
- Resveratrol inhibits the reaction [hydroquinone results in decreased ATP metabolic process], in Retinal Pigment Epithelium, Cells, Cultured, Mitochondria (PMID 32334435)
- [hydroquinone results in increased autophagy] which results in increased autolysosome, in Spleen, Lymphocytes, Cell Line (PMID 37148176)
- 4,6-dimorpholino-N-(4-nitrophenyl)-1,3,5-triazin-2-amine inhibits the reaction [[hydroquinone results in increased autophagy] which results in increased abundance of monodansylcadaverine], in Spleen, Lymphocytes, Cell Line (PMID 37148176)
- 4-phenylbutyric acid inhibits the reaction [[hydroquinone results in increased autophagy] which results in increased abundance of monodansylcadaverine], in Spleen, Lymphocytes, Cell Line (PMID 37148176)
- Acetylcysteine inhibits the reaction [[hydroquinone results in increased autophagy] which results in increased abundance of monodansylcadaverine], in Spleen, Lymphocytes, Cell Line (PMID 37148176)
- ATF6 protein affects the reaction [[hydroquinone results in increased autophagy] which results in increased abundance of monodansylcadaverine], in Spleen, Lymphocytes, Cell Line (PMID 37148176)
- Chloroquine inhibits the reaction [[hydroquinone results in increased autophagy] which results in increased abundance of monodansylcadaverine], in Spleen, Lymphocytes, Cell Line (PMID 37148176)
- hydroquinone results in increased autophagy, in Spleen, Lymphocytes, Cell Line (PMID 37148176)
- [hydroquinone results in increased autophagy] which results in increased abundance of monodansylcadaverine, in Spleen, Lymphocytes, Cell Line (PMID 37148176)
- Sirolimus promotes the reaction [[hydroquinone results in increased autophagy] which results in increased abundance of monodansylcadaverine], in Spleen, Lymphocytes, Cell Line (PMID 37148176)
- hydroquinone results in increased calcium channel activity, in HEK293 Cells (PMID 28790335)
- Ruthenium Red inhibits the reaction [hydroquinone results in increased calcium channel activity], in HEK293 Cells (PMID 28790335)
- CDKN2A protein inhibits the reaction [hydroquinone results in increased cell chemotaxis], in Lymphoid Progenitor Cells, Cell Line (PMID 33932074)
- hydroquinone results in increased cell chemotaxis, in Spleen, Cell Line (PMID 33771647)
- hydroquinone results in increased cell chemotaxis, in Lymphoid Progenitor Cells, Cell Line (PMID 33932074)
- PARP1 protein inhibits the reaction [hydroquinone results in increased cell chemotaxis], in Spleen, Cell Line (PMID 33771647)
- 4-phenylbutyric acid inhibits the reaction [hydroquinone results in increased cell death], in Retinal Pigment Epithelium, Cell Line (PMID 24053669)
- hydroquinone results in increased cell death, in HL-60 Cells (PMID 27979589)
- hydroquinone results in increased cell death, in Retinal Pigment Epithelium, Cell Line (PMID 24053669, 28961056)
- hydroquinone results in increased cell death, in Ependymoglial Cells, Cell Line (PMID 28961056)
- hydroquinone results in increased cell death, in Keratinocytes, Cells, Cultured (PMID 25240866)
- hydroquinone results in increased cell death, in Melanocytes, Cells, Cultured (PMID 24451020)
- Memantine inhibits the reaction [hydroquinone results in increased cell death], in Retinal Pigment Epithelium, Cell Line (PMID 28961056)
- Memantine inhibits the reaction [hydroquinone results in increased cell death], in Ependymoglial Cells, Cell Line (PMID 28961056)
- hydroquinone inhibits the reaction [[Tetradecanoylphorbol Acetate results in increased cell differentiation] which results in increased expression of CD14 protein], in HL-60 Cells (PMID 30090394)
- hydroquinone inhibits the reaction [[Tetradecanoylphorbol Acetate results in increased cell differentiation] which results in increased expression of ITGAM protein], in HL-60 Cells (PMID 30090394)
- [hydroquinone results in decreased erythrocyte differentiation] which results in decreased cell differentiation, in Umbilical Cord, Hematopoietic Stem Cells, Erythrocytes (PMID 30090394)
- hydroquinone results in decreased cell growth, in Hep G2 Cells (PMID 30567741)
- PPP2CA protein affects the reaction [hydroquinone results in decreased cell growth], in Hep G2 Cells (PMID 30567741)
- PPP2R5A protein affects the reaction [hydroquinone results in decreased cell growth], in Hep G2 Cells (PMID 30567741)
- hydroquinone results in increased cell migration, in Hep G2 Cells (PMID 26807887)
- MMP9 protein affects the reaction [hydroquinone results in increased cell migration], in Hep G2 Cells (PMID 26807887)
- Acetylcysteine inhibits the reaction [hydroquinone results in decreased cell population proliferation], in K562 Cells (PMID 23776099)
- CDKN2A protein inhibits the reaction [hydroquinone results in increased cell population proliferation], in Lymphoid Progenitor Cells, Cell Line (PMID 33932074)
- hydroquinone results in decreased cell population proliferation, in K562 Cells (PMID 23776099)
- hydroquinone results in decreased cell population proliferation, in Lymphoid Tissue, Cell Line (PMID 29421518)
- hydroquinone results in decreased cell population proliferation, in Erythrocytes (PMID 30090394)
- hydroquinone results in decreased cell population proliferation, in Lymphocytes, Cell Line (PMID 25821186)
- hydroquinone results in increased cell population proliferation, in Spleen, Cell Line (PMID 33771647)
- hydroquinone results in increased cell population proliferation, in Lymphoid Progenitor Cells, Cell Line (PMID 33932074)
- hydroquinone results in increased cell population proliferation, in Myeloid Cells (PMID 30090394)
- hydroquinone results in increased cell population proliferation, in Lymphocytes, Cell Line (PMID 27515134)
- [hydroquinone results in increased myeloid cell differentiation] which results in increased cell population proliferation, in Umbilical Cord, Hematopoietic Stem Cells, Myeloid Cells (PMID 30090394)
- PARP1 protein affects the reaction [hydroquinone results in decreased cell population proliferation], in Lymphoid Tissue, Cell Line (PMID 29421518)
- PARP1 protein affects the reaction [hydroquinone results in increased cell population proliferation], in Spleen, Cell Line (PMID 33771647)
- 2-methyl-2H-pyrazole-3-carboxylic acid (2-methyl-4-o-tolylazophenyl)amide inhibits the reaction [hydroquinone results in decreased cellular metabolic process], in Lymphocytes, Cell Line, Transformed (PMID 36646296)
- 4-(4-fluorophenyl)-2-(4-hydroxyphenyl)-5-(4-pyridyl)imidazole inhibits the reaction [WEHI-539 inhibits the reaction [hydroquinone inhibits the reaction [venetoclax results in decreased cellular metabolic process]]], in U937 Cells (PMID 35561756)
- 4,6-dimorpholino-N-(4-nitrophenyl)-1,3,5-triazin-2-amine inhibits the reaction [hydroquinone results in decreased cellular metabolic process], in Spleen, Lymphocytes, Cell Line (PMID 37148176)
- 4-phenylbutyric acid inhibits the reaction [hydroquinone results in decreased cellular metabolic process], in Lymphocytes, Cell Line, Transformed (PMID 36646296)
- 4-phenylbutyric acid inhibits the reaction [hydroquinone results in decreased cellular metabolic process], in Spleen, Lymphocytes, Cell Line (PMID 37148176)
- A-1210477 inhibits the reaction [hydroquinone inhibits the reaction [navitoclax results in decreased cellular metabolic process]], in U937 Cells (PMID 35561756)
- A-1210477 inhibits the reaction [hydroquinone inhibits the reaction [venetoclax results in decreased cellular metabolic process]], in U937 Cells (PMID 35561756)
- A-1210477 promotes the reaction [hydroquinone promotes the reaction [WEHI-539 results in decreased cellular metabolic process]], in U937 Cells (PMID 35561756)
- Acetylcysteine inhibits the reaction [hydroquinone metabolite results in decreased cellular metabolic process], in Kidney Tubules, Proximal, Epithelial Cells, Cell Line (PMID 30976846)
- Acetylcysteine inhibits the reaction [hydroquinone metabolite results in decreased cellular metabolic process], in Liver, Epithelial Cells, Cell Line (PMID 30976846)
- Acetylcysteine inhibits the reaction [hydroquinone results in decreased cellular metabolic process], in Kidney Tubules, Proximal, Epithelial Cells, Cell Line (PMID 30976846)
- Acetylcysteine inhibits the reaction [hydroquinone results in decreased cellular metabolic process], in Liver, Epithelial Cells, Cell Line (PMID 30976846)
- Acetylcysteine inhibits the reaction [hydroquinone results in decreased cellular metabolic process], in Lymphocytes, Cell Line, Transformed (PMID 36646296)
- Acetylcysteine inhibits the reaction [hydroquinone results in decreased cellular metabolic process], in Spleen, Lymphocytes, Cell Line (PMID 37148176)
- alpha-naphthoflavone inhibits the reaction [hydroquinone results in increased cellular metabolic process], in Synoviocytes, Cells, Cultured (PMID 34200499)
- ATF6 protein affects the reaction [hydroquinone results in decreased cellular metabolic process], in Spleen, Lymphocytes, Cell Line (PMID 37148176)
- [Buthionine Sulfoximine results in increased susceptibility to hydroquinone] which results in decreased cellular metabolic process, in HEK293 Cells (PMID 23940045)
- CDKN2A protein inhibits the reaction [hydroquinone results in increased cellular metabolic process], in Lymphoid Progenitor Cells, Cell Line (PMID 33932074)
- Chloroquine inhibits the reaction [WEHI-539 inhibits the reaction [hydroquinone inhibits the reaction [venetoclax results in decreased cellular metabolic process]]], in U937 Cells (PMID 35561756)
- FADD protein affects the reaction [hydroquinone results in decreased cellular metabolic process], in U937 Cells (PMID 23288922)
- hydroquinone affects cellular metabolic process, in Bone Marrow, Mesenchymal Stem Cells, Cells, Cultured (PMID 22960397)
- hydroquinone inhibits the reaction [A-1210477 results in decreased cellular metabolic process], in U937 Cells (PMID 35561756)
- hydroquinone inhibits the reaction [navitoclax results in decreased cellular metabolic process], in U937 Cells (PMID 35561756)
- hydroquinone inhibits the reaction [venetoclax results in decreased cellular metabolic process], in U937 Cells (PMID 35561756)
- hydroquinone metabolite results in decreased cellular metabolic process, in Kidney Tubules, Proximal, Epithelial Cells, Cell Line (PMID 30976846)
- hydroquinone metabolite results in decreased cellular metabolic process, in Liver, Epithelial Cells, Cell Line (PMID 30976846)
- hydroquinone promotes the reaction [WEHI-539 results in decreased cellular metabolic process], in U937 Cells (PMID 35561756)
- hydroquinone results in decreased cellular metabolic process, in Kidney Tubules, Proximal, Epithelial Cells, Cell Line (PMID 30976846)
- hydroquinone results in decreased cellular metabolic process, in Liver, Epithelial Cells, Cell Line (PMID 30976846)
- hydroquinone results in decreased cellular metabolic process, in U937 Cells (PMID 23288922, 31900833)
- hydroquinone results in decreased cellular metabolic process, in Lymphocytes, Cell Line, Transformed (PMID 35123993, 36646296)
- hydroquinone results in decreased cellular metabolic process, in Retinal Pigment Epithelium, Cells, Cultured (PMID 32334435, 32818234)
- hydroquinone results in decreased cellular metabolic process, in Retinal Pigment Epithelium, Cell Line (PMID 28961056, 29124153, 32141582)
- hydroquinone results in decreased cellular metabolic process, in Ependymoglial Cells, Cell Line (PMID 28961056)
- hydroquinone results in decreased cellular metabolic process, in Lymphocytes, Cell Line (PMID 26335980)
- hydroquinone results in decreased cellular metabolic process, in Keratinocytes, Cells, Cultured (PMID 25240866)
- hydroquinone results in decreased cellular metabolic process, in Melanocytes, Cells, Cultured (PMID 24451020)
- hydroquinone results in decreased cellular metabolic process, in K562 Cells (PMID 23791922)
- hydroquinone results in decreased cellular metabolic process, in HL-60 Cells (PMID 23288922)
- hydroquinone results in decreased cellular metabolic process, in Jurkat Cells (PMID 23288922)
- hydroquinone results in decreased cellular metabolic process, in Fetus, Hepatocytes, Cell Line (PMID 22981619)
- hydroquinone results in decreased cellular metabolic process, in Spleen, Lymphocytes, Cell Line (PMID 37148176)
- hydroquinone results in increased cellular metabolic process, in Lymphoid Progenitor Cells, Cell Line (PMID 33932074)
- hydroquinone results in increased cellular metabolic process, in Synoviocytes, Cells, Cultured (PMID 34200499)
- hydroquinone results in increased cellular metabolic process, in Lymphocytes, Cell Line (PMID 27515134)
- Memantine inhibits the reaction [hydroquinone results in decreased cellular metabolic process], in Retinal Pigment Epithelium, Cell Line (PMID 28961056)
- Memantine inhibits the reaction [hydroquinone results in decreased cellular metabolic process], in Ependymoglial Cells, Cell Line (PMID 28961056)
- Okadaic Acid inhibits the reaction [hydroquinone results in decreased cellular metabolic process], in U937 Cells (PMID 23288922)
- [PARP1 protein affects the susceptibility to hydroquinone] which affects cellular metabolic process, in Lymphocytes, Cell Line (PMID 26335980)
- PMAIP1 protein affects the reaction [WEHI-539 inhibits the reaction [hydroquinone inhibits the reaction [venetoclax results in decreased cellular metabolic process]]], in U937 Cells (PMID 35561756)
- POLH protein affects the reaction [hydroquinone results in decreased cellular metabolic process], in Fetus, Hepatocytes, Cell Line (PMID 22981619)
- PPP2CA protein promotes the reaction [hydroquinone results in decreased cellular metabolic process], in U937 Cells (PMID 23288922)
- Resveratrol inhibits the reaction [hydroquinone results in decreased cellular metabolic process], in Retinal Pigment Epithelium, Cells, Cultured (PMID 32334435)
- risuteganib inhibits the reaction [hydroquinone results in decreased cellular metabolic process], in Retinal Pigment Epithelium, Cells, Cultured (PMID 32818234)
- S-allylcysteine inhibits the reaction [hydroquinone results in decreased cellular metabolic process], in Retinal Pigment Epithelium, Cell Line (PMID 32141582)
- Sirolimus promotes the reaction [hydroquinone results in decreased cellular metabolic process], in Spleen, Lymphocytes, Cell Line (PMID 37148176)
- WEHI-539 inhibits the reaction [hydroquinone inhibits the reaction [navitoclax results in decreased cellular metabolic process]], in U937 Cells (PMID 35561756)
- WEHI-539 inhibits the reaction [hydroquinone inhibits the reaction [venetoclax results in decreased cellular metabolic process]], in U937 Cells (PMID 35561756)
- ZFP36 protein inhibits the reaction [hydroquinone results in decreased cellular metabolic process], in U937 Cells (PMID 23288922)
- hydroquinone results in decreased cellular respiration, in Retinal Pigment Epithelium, Cells, Cultured, Mitochondria (PMID 32334435)
- Resveratrol inhibits the reaction [hydroquinone results in decreased cellular respiration], in Retinal Pigment Epithelium, Cells, Cultured, Mitochondria (PMID 32334435)
- hydroquinone results in increased cellular response to DNA damage stimulus, in Lymphoid Tissue, Cell Line (PMID 29421518)
- hydroquinone results in increased cellular response to DNA damage stimulus, in Lymphocytes, Cell Line (PMID 26335980, 26822515)
- hydroquinone results in increased cellular response to DNA damage stimulus, in HEK293 Cells (PMID 23940045)
- hydroquinone results in increased cellular response to DNA damage stimulus, in Fetus, Hepatocytes, Cell Line (PMID 22981619)
- [hydroquinone results in increased cellular response to DNA damage stimulus] which results in increased abundance of 8-Hydroxy-2'-Deoxyguanosine, in HEK293 Cells (PMID 23940045)
- [hydroquinone results in increased cellular response to DNA damage stimulus] which results in increased expression of H2AX protein, in Lymphocytes, Cell Line (PMID 26335980, 26822515)
- PARP1 protein affects the reaction [hydroquinone results in increased cellular response to DNA damage stimulus], in Lymphocytes, Cell Line (PMID 26335980)
- POLH protein affects the reaction [hydroquinone results in increased cellular response to DNA damage stimulus], in Fetus, Hepatocytes, Cell Line (PMID 22981619)
- [GSTM1 affects the susceptibility to hydroquinone] which affects chromosome organization, in Lymphocytes (PMID 19778234)
- [GSTP1 affects the susceptibility to hydroquinone] which affects chromosome organization, in Lymphocytes (PMID 19778234)
- [GSTT1 affects the susceptibility to hydroquinone] which affects chromosome organization, in Lymphocytes (PMID 19778234)
- hydroquinone affects cysteine-type endopeptidase activity, in Bone Marrow, Mesenchymal Stem Cells, Cells, Cultured (PMID 22960397)
- hydroquinone results in increased cysteine-type endopeptidase activity, in Lymphocytes, Cell Line (PMID 26335980, 28983606)
- PARP1 protein affects the reaction [hydroquinone results in increased cysteine-type endopeptidase activity], in Lymphocytes, Cell Line (PMID 26335980, 28983606)
- hydroquinone results in increased cysteine-type peptidase activity, in Liver, Cell Line, Spheroids, Cellular (PMID 36941454)
- 2-methyl-2H-pyrazole-3-carboxylic acid (2-methyl-4-o-tolylazophenyl)amide inhibits the reaction [[hydroquinone results in increased detection of oxidative stress] which results in increased abundance of Reactive Oxygen Species], in Lymphocytes, Cell Line, Transformed, Intracellular Space (PMID 36646296)
- hydroquinone results in increased detection of oxidative stress, in Liver, Cell Line, Spheroids, Cellular (PMID 36941454)
- hydroquinone results in increased detection of oxidative stress, in Lymphocytes, Cell Line, Transformed (PMID 36646296)
- [hydroquinone results in increased detection of oxidative stress] which results in increased abundance of Reactive Oxygen Species, in Liver, Cell Line, Spheroids, Cellular (PMID 36941454)
- [hydroquinone results in increased detection of oxidative stress] which results in increased abundance of Reactive Oxygen Species, in Lymphocytes, Cell Line, Transformed, Intracellular Space (PMID 36646296)
- hydroquinone results in decreased DNA methylation, in Liver, Cell Line (PMID 21953684)
- hydroquinone affects DNA methylation on cytosine, in HEK293 Cells (PMID 23940045)
- [hydroquinone affects DNA methylation on cytosine] which results in decreased abundance of 5-Methylcytosine, in HEK293 Cells (PMID 23940045)
- [hydroquinone affects DNA methylation on cytosine] which results in increased abundance of 5-hydroxymethylcytosine, in HEK293 Cells (PMID 23940045)
- TET1 protein affects the reaction [[hydroquinone affects DNA methylation on cytosine] which results in increased abundance of 5-hydroxymethylcytosine], in HEK293 Cells (PMID 23940045)
- hydroquinone affects DNA methylation on cytosine within a CG sequence, in K562 Cells (PMID 23973255)
- [hydroquinone affects DNA methylation on cytosine within a CG sequence] which results in decreased methylation of HBB promoter, in K562 Cells (PMID 23973255)
- Acetylcysteine inhibits the reaction [hydroquinone inhibits the reaction [Hemin results in increased erythrocyte differentiation]], in K562 Cells (PMID 24709103)
- Decitabine inhibits the reaction [hydroquinone inhibits the reaction [Hemin results in increased erythrocyte differentiation]], in K562 Cells (PMID 23973255)
- hydroquinone inhibits the reaction [Hemin results in increased erythrocyte differentiation], in K562 Cells (PMID 23973255, 24709103, 28733890)
- hydroquinone inhibits the reaction [[Hemin results in increased erythrocyte differentiation] which results in increased hemoglobin biosynthetic process], in K562 Cells (PMID 28733890)
- hydroquinone results in decreased erythrocyte differentiation, in Umbilical Cord, Hematopoietic Stem Cells (PMID 30090394)
- MAGI1 protein affects the reaction [hydroquinone inhibits the reaction [Hemin results in increased erythrocyte differentiation]], in K562 Cells (PMID 32198055)
- MIR451A mRNA inhibits the reaction [hydroquinone inhibits the reaction [[Hemin results in increased erythrocyte differentiation] which results in increased hemoglobin biosynthetic process]], in K562 Cells (PMID 28733890)
- CDKN2A protein inhibits the reaction [[hydroquinone affects mitotic cell cycle process] which results in decreased G0 to G1 transition], in Lymphoid Progenitor Cells, Cell Line (PMID 33932074)
- [hydroquinone affects mitotic cell cycle process] which results in decreased G0 to G1 transition, in Lymphoid Progenitor Cells, Cell Line (PMID 33932074)
- [hydroquinone affects mitotic cell cycle process] which results in decreased G0 to G1 transition, in HEK293 Cells (PMID 23940045)
- [hydroquinone affects mitotic cell cycle process] which results in increased G2/M transition of mitotic cell cycle, in HEK293 Cells (PMID 23940045)
- [hydroquinone affects mitotic cell cycle process] which results in increased G2/M transition of mitotic cell cycle, in Fetus, Hepatocytes, Cell Line (PMID 22981619)
- TET1 protein affects the reaction [[hydroquinone affects mitotic cell cycle process] which results in increased G2/M transition of mitotic cell cycle], in HEK293 Cells (PMID 23940045)
- Acetylcysteine inhibits the reaction [hydroquinone inhibits the reaction [Hemin results in increased hemoglobin biosynthetic process]], in K562 Cells (PMID 24709103)
- Decitabine inhibits the reaction [hydroquinone inhibits the reaction [Hemin results in increased hemoglobin biosynthetic process]], in K562 Cells (PMID 23973255)
- hydroquinone inhibits the reaction [Hemin results in increased hemoglobin biosynthetic process], in K562 Cells (PMID 23973255, 24709103)
- hydroquinone results in decreased histone deacetylase activity, in Bone Marrow, Monocytes (PMID 27220438)
- trichostatin A inhibits the reaction [hydroquinone results in decreased histone deacetylase activity], in Bone Marrow, Monocytes (PMID 27220438)
- hydroquinone results in increased histone H3 acetylation, in Lymphocytes, Cell Line (PMID 30448557)
- PARP1 protein affects the reaction [hydroquinone results in increased histone H3 acetylation], in Lymphocytes, Cell Line (PMID 30448557)
- hydroquinone results in decreased histone H3-K18 acetylation, in Lymphocytes, Cell Line (PMID 27515134)
- hydroquinone results in decreased histone H3-K9 acetylation, in Lymphocytes, Cell Line (PMID 27515134)
- 2-methyl-2H-pyrazole-3-carboxylic acid (2-methyl-4-o-tolylazophenyl)amide inhibits the reaction [hydroquinone results in increased lactate dehydrogenase activity], in Lymphocytes, Cell Line, Transformed, Extracellular Fluid (PMID 36646296)
- 4-phenylbutyric acid inhibits the reaction [hydroquinone results in increased lactate dehydrogenase activity], in Lymphocytes, Cell Line, Transformed, Extracellular Fluid (PMID 36646296)
- Acetylcysteine inhibits the reaction [hydroquinone results in increased lactate dehydrogenase activity], in Lymphocytes, Cell Line, Transformed, Extracellular Fluid (PMID 36646296)
- hydroquinone results in increased lactate dehydrogenase activity, in Lymphocytes, Cell Line, Transformed, Extracellular Fluid (PMID 36646296)
- hydroquinone results in increased lipid catabolic process, in Hep G2 Cells (PMID 30567741)
- PPP2CA protein affects the reaction [hydroquinone results in increased lipid catabolic process], in Hep G2 Cells (PMID 30567741)
- PPP2R5A protein affects the reaction [hydroquinone results in increased lipid catabolic process], in Hep G2 Cells (PMID 30567741)
- hydroquinone results in decreased melanin biosynthetic process, in Foreskin, Epidermis, Melanocytes, Cells, Cultured (PMID 31256213)
- hydroquinone affects melanin metabolic process, in Melanocytes, Cells, Cultured (PMID 23738040)
- [hydroquinone affects melanin metabolic process] which results in decreased abundance of Melanins, in Melanocytes, Cells, Cultured (PMID 23738040)
- hydroquinone results in increased membrane depolarization, in Liver, Cell Line, Spheroids, Cellular, Mitochondria (PMID 36941454)
- hydroquinone results in increased micronucleus organization, in Lymphocytes (PMID 19778234)
- 2-methyl-2H-pyrazole-3-carboxylic acid (2-methyl-4-o-tolylazophenyl)amide inhibits the reaction [hydroquinone results in decreased mitochondrial depolarization], in Lymphocytes, Cell Line, Transformed, Mitochondria (PMID 35123993)
- hydroquinone results in decreased mitochondrial depolarization, in Lymphocytes, Cell Line, Transformed, Mitochondria (PMID 35123993)
- CDKN2A protein inhibits the reaction [[hydroquinone affects mitotic cell cycle process] which results in increased mitotic S phase], in Lymphoid Progenitor Cells, Cell Line (PMID 33932074)
- hydroquinone affects mitotic cell cycle process, in Spleen, Cell Line (PMID 33771647)
- hydroquinone affects mitotic cell cycle process, in Lymphoid Progenitor Cells, Cell Line (PMID 33932074)
- hydroquinone affects mitotic cell cycle process, in HEK293 Cells (PMID 23940045)
- hydroquinone affects mitotic cell cycle process, in Fetus, Hepatocytes, Cell Line (PMID 22981619)
- [hydroquinone affects mitotic cell cycle process] which results in increased mitotic S phase, in Spleen, Cell Line (PMID 33771647)
